MNXR147218: phosphatidylcholine cholinephosphohydrolase

Reaction: 2 H(+) (MNXM1) + phosphocholine (MNXM229) + 1,2-Diacyl-sn-glycerol (MNXM738570) = phosphatidylcholine(1+) (MNXM726687) + H2O (WATER)
Mass and charge balanced.
Compounds:
- H(+) (MNXM1; mnx:PROTON), H, charge 1, SMILES [H+]
- phosphocholine (MNXM229; chebi:295975), C5H13NO4P, charge -1, SMILES C[N+](C)(C)CCOP(=O)([O-])[O-]
- 1,2-Diacyl-sn-glycerol (MNXM738570; keggC:C00641), C5H6O5*2, charge 0, SMILES [*]C(=O)OCC(CO)OC([*])=O
- phosphatidylcholine(1+) (MNXM726687; chebi:49183), C10H19NO8P*2, charge 1, SMILES [*]C(=O)OCC(COP(=O)(O)OCC[N+](C)(C)C)OC([*])=O
- H2O (WATER; mnx:WATER), H2O, charge 0, SMILES [H]O[H]
EC numbers: 3.1.4.3 (phospholipase C)

The same reaction in each source database:
- KEGG R01312 (phosphatidylcholine cholinephosphohydrolase): Phosphatidylcholine + H2O <=> 1,2-Diacyl-sn-glycerol + Choline phosphate
